MNXR204382: reaction in the MetaNetX namespace

Reaction: Adenosyl cobinamide (MNXM1560921) + triphosphate (MNXM332) = Cobinamide (MNXM1582111) + ATP (MNXM3)
Not balanced or not checked.
Compounds:
- Adenosyl cobinamide (MNXM1560921; vmhM:adocbi), C58H84CoN16O11, charge 1, SMILES [CH2][C@H]1O[C@@H](N2C=NC3=C(N)N=CN=C32)[C@H](O)[C@@H]1O.[Co+2].[H]/N=C(\O)C[C@H]1[C@H]2N=C(C(C)=C3N=C(C=C4N=C(C(C)=C5N[C@]2(C)[C@@](C)(C/C(O)=N/[H])[C@@H]5CC/C(O)=N\[H])[C@@](C)(C/C(O)=N/[H])[C@@H]4CCC([NH-])=O)C(C)(C)[C@@H]3CC/C(O)=N\[H])[C@]1(C)CCC(O)=NC[C@@H](C)O
- triphosphate (MNXM332; chebi:18036), O10P3, charge -5, SMILES O=P([O-])([O-])OP(=O)([O-])OP(=O)([O-])[O-]
- Cobinamide (MNXM1582111; vmhM:cbi), C48H72CoN11O8, charge 2, SMILES [Co+3].[H]/N=C(\O)C[C@@]1(C)[C@H](CC/C(O)=N\[H])C2=C(C)C3=NC(=CC4=NC(=C(C)C5=N[C@H]([C@H](C/C(O)=N\[H])[C@@]5(C)CCC(O)=NC[C@@H](C)O)[C@]1(C)N2)[C@@H](CC/C(O)=N\[H])C4(C)C)[C@@H](CCC([NH-])=O)[C@]3(C)C/C(O)=N\[H]
- ATP (MNXM3; chebi:30616), C10H12N5O13P3, charge -4, SMILES NC1=NC=NC2=C1N=CN2[C@@H]1O[C@H](COP(=O)([O-])OP(=O)([O-])OP(=O)([O-])[O-])[C@@H](O)[C@H]1O

The same reaction in each source database:
- VMH CBIAT: h + ATP + Cobinamide => Adenosyl cobinamide + triphosphate(5-)
